Pathway: L-histidine biosynthesis
Organism: Archaeoglobus fulgidus (strain ATCC 49558 / DSM 4304 / JCM 9628 / NBRC 100126 / VC-16)

Class: Amino-acid biosynthesis

Sub-pathway: L-histidine from 5-phospho-alpha-D-ribose 1-diphosphate
Step 1 of 9: ATP phosphoribosyltransferase, gene hisG (AF_0590), UniProt O29665, EC 2.4.2.17
  1-(5-phospho-beta-D-ribosyl)-ATP + diphosphate = 5-phospho-alpha-D-ribose 1-diphosphate + ATP [RHEA:18473]
  Cofactors: Mg(2+)
  Regulation: Feedback inhibited by histidine.
  Location: Cytoplasm
Step 3 of 9: Phosphoribosyl-AMP cyclohydrolase, gene hisI (AF_1950), UniProt O28329, EC 3.5.4.19
  1-(5-phospho-beta-D-ribosyl)-5'-AMP + H2O = 1-(5-phospho-beta-D-ribosyl)-5-[(5-phospho-beta-D-ribosylamino)methylideneamino]imidazole-4-carboxamide [RHEA:20049]
  Cofactors: Mg(2+), Zn(2+)
  Location: Cytoplasm
  Function: Catalyzes the hydrolysis of the adenine ring of phosphoribosyl-AMP.
  Evidence for the pathway: by sequence model
Step 4 of 9: 1-(5-phosphoribosyl)-5-[(5-phosphoribosylamino)methylideneamino] imidazole-4-carboxamide isomerase, gene hisA (AF_0986), UniProt O29276, EC 5.3.1.16
  1-(5-phospho-beta-D-ribosyl)-5-[(5-phospho-beta-D-ribosylamino)methylideneamino]imidazole-4-carboxamide = 5-[(5-phospho-1-deoxy-D-ribulos-1-ylimino)methylamino]-1-(5-phospho-beta-D-ribosyl)imidazole-4-carboxamide [RHEA:15469]
  Location: Cytoplasm
Step 5 of 9: Imidazole glycerol phosphate synthase subunit HisF, gene hisF (AF_0819), UniProt O29439, EC 4.3.2.10
  5-[(5-phospho-1-deoxy-D-ribulos-1-ylimino)methylamino]-1-(5-phospho-beta-D-ribosyl)imidazole-4-carboxamide + L-glutamine = D-erythro-1-(imidazol-4-yl)glycerol 3-phosphate + 5-amino-1-(5-phospho-beta-D-ribosyl)imidazole-4-carboxamide + L-glutamate + H(+) [RHEA:24793]
  Location: Cytoplasm
Step 5 of 9: Imidazole glycerol phosphate synthase subunit HisH, gene hisH (AF_2265), UniProt O28019, EC 4.3.2.10, 3.5.1.2
  5-[(5-phospho-1-deoxy-D-ribulos-1-ylimino)methylamino]-1-(5-phospho-beta-D-ribosyl)imidazole-4-carboxamide + L-glutamine = D-erythro-1-(imidazol-4-yl)glycerol 3-phosphate + 5-amino-1-(5-phospho-beta-D-ribosyl)imidazole-4-carboxamide + L-glutamate + H(+) [RHEA:24793]
  L-glutamine + H2O = L-glutamate + NH4(+) [RHEA:15889]
  Location: Cytoplasm
  Function: IGPS catalyzes the conversion of PRFAR and glutamine to IGP, AICAR and glutamate. The HisH subunit catalyzes the hydrolysis of glutamine to glutamate and ammonia as part of the synthesis of IGP and AICAR. The resulting ammonia molecule is channeled to the active site of HisF (By similarity).
Step 6 of 9: Imidazoleglycerol-phosphate dehydratase, gene hisB (AF_0985), UniProt O29277, EC 4.2.1.19
  D-erythro-1-(imidazol-4-yl)glycerol 3-phosphate = 3-(imidazol-4-yl)-2-oxopropyl phosphate + H2O [RHEA:11040]
  Location: Cytoplasm
  Evidence for the pathway: by sequence model
Step 7 of 9: Histidinol-phosphate aminotransferase 1, gene hisC1 (AF_2002), UniProt O28277, EC 2.6.1.9
  L-histidinol phosphate + 2-oxoglutarate = 3-(imidazol-4-yl)-2-oxopropyl phosphate + L-glutamate [RHEA:23744]
  Cofactors: pyridoxal 5'-phosphate
Step 7 of 9: Histidinol-phosphate aminotransferase 2, gene hisC2 (AF_2024), UniProt O28255, EC 2.6.1.9
  L-histidinol phosphate + 2-oxoglutarate = 3-(imidazol-4-yl)-2-oxopropyl phosphate + L-glutamate [RHEA:23744]
  Cofactors: pyridoxal 5'-phosphate
Step 9 of 9: Histidinol dehydrogenase, gene hisD (AF_0212), UniProt O30027, EC 1.1.1.23
  L-histidinol + 2 NAD(+) + H2O = L-histidine + 2 NADH + 3 H(+) [RHEA:20641]
  Cofactors: Zn(2+)
  Function: Catalyzes the sequential NAD-dependent oxidations of L-histidinol to L-histidinaldehyde and then to L-histidine.
